Hey1: innate immunity interactions
Curated in InnateDB. Organism: Mus musculus.

CUL1 interacts with Hey1 (physical association). affinity chromatography technology, fibroblast, embryonic fibroblast cell line, PMID 11337588
Hey1 physically interacts with Nfkbia (physical interaction; Hey1 dna). chromatin immunoprecipitation assays, fibroblast, fibroblast cell line, PMID 15536134